GDP-mannose 6-dehydrogenase AlgD (algD, PA3540)

Organism: Pseudomonas aeruginosa PAO1
Location: Periplasmic
General function: response to stimulus, alginic acid biosynthetic process, single-species biofilm formation, oxidation-reduction process, response to biotic stimulus, response to abiotic stimulus, response to osmotic stress, cellular response to cell envelope stress, alginic acid biosynthetic process
Specific function: NAD binding, GDP-mannose 6-dehydrogenase activity, oxidoreductase activity, acting on the CH-OH group of donors, NAD or NADP as acceptor, GDP-mannose 6-dehydrogenase activity

Gene Ontology
Function: NAD binding; GDP-mannose 6-dehydrogenase activity; oxidoreductase activity, acting on the CH-OH group of donors, NAD or NADP as acceptor; GDP-mannose 6-dehydrogenase activity
Process: response to stimulus; alginic acid biosynthetic process; single-species biofilm formation; oxidation-reduction process; response to biotic stimulus; response to abiotic stimulus; response to osmotic stress; cellular response to cell envelope stress; alginic acid biosynthetic process